Candidate Homo sapiens genes, from OCR of the figure and alias matching: PSD4, CDC42, TMX1

Caption: Schematic summary of the role of Cdc42 inhibition in the biology of BLBC cells.TMX resistance and tumour initiation in BLBC cells is due, at least in part, to inhibition of c-Cbl activation. Restoration of c-Cbl function, by perturbation of Cdc42, enables increased phosphorylation of c-Cbl, enhanced degradation of c-Cbl targeted RTKs (such as the EGFR), increased sensitivity to TMX and loss of TIC function.
Paper: Inhibition of redox/Fyn/c-Cbl pathway function by Cdc42 controls tumour initiation capacity and tamoxifen sensitivity in basal-like breast cancer cells. Hsing-Yu Chen, et al. EMBO Mol Med. 2013 May;5(5):723-736. PMC3662315, Figure 8
Pathway figure: Schematic summary of the role of Cdc42 inhibition in the biology of BLBC cells.TMX resistance and tumour initiation in BLBC cells is due, at least in part, to inhibition of c-Cbl activation
